GTP cyclohydrolase (GTP cyclohydrolase I, GCH1, UniProt Q9SFV7)

Organism: Arabidopsis thaliana
EC: 3.5.4.16
Copies in the complex: 2

Function:
GTP cyclohydrolase I (GCHI), located in the cytosol, is the first enzyme in a series of metabolic reactions for pterin biosynthesis, which is a precursor in folate biosynthesis. It catalyzes the conversion of GTP to dihydroneopterin triphosphate. In Arabidopsis thaliana, GTP cyclohydrolase I is a homodimer.

Reactions catalysed:
Guanosine triphosphate + Water => Formic acid + Hydrogen Ion + Dihydroneopterin triphosphate
Guanosine triphosphate + Water => Formic acid + Hydrogen Ion + 7,8-dihydroneopterin 3'-triphosphate